Pathway figure: Cyanobacteria as a Promising Alternative for Sustainable Environment: Synthesis of Biofuel and Biodegradable Plastics
Paper: Cyanobacteria as a Promising Alternative for Sustainable Environment: Synthesis of Biofuel and Biodegradable Plastics. Preeti Agarwal, et al. Front Microbiol. 2022;13:939347. PMC9325326, F2

Caption: (A) Schematic representation of cyanobacterial metabolic pathways leading to biofuel (bioethanol) derivatives viz. ethanol, butanol, isobutanol, isopropanol, 2,3-butanediol, and fatty alcohol; all derived from Calvin cycle and associated intermediate biomolecules (especially pyruvate). (B) Synthesis of PHA copolymers (PHB and PHBV) through enzyme-mediated 3-step pathway i.e., condensation, reduction, and polymerization with precursor acetyl-CoA molecules and through fatty acid β-oxidation pathway.
